Drug: Shoseiryutokasekko
KEGG drug D09120

[Properties]
  Component: Ephedra herb, Peony root, Processed ginger, Glycyrrhiza, Cinnamon bark, Asiasarum root, Schisandra fruit, Pinellia tuber, Gypsum

[Efficacy]
  Antiasthmatic, Antiedemic, Anti-inflammatory, Antitussive, Expectorant

[Classification]
  Classification of Japanese OTC drugs > Kampo preparations > 78 Kampo formulas (210 formulas)
  Risk category of Japanese OTC drugs > Second-class OTC drugs > TCM formulas > Shoseiryutokasekko
  Traditional Chinese Medicine in Japan > Formulas > Formulas for dampness > Cough suppressant and expectorant formulas
  Traditional Chinese Medicine in Japan > Formulas > Other formulas > Formulas for treating rhinitis and sinusitis

[Cross-references]
  PubChem: 96025800
